Curated chemical-gene interactions, Comparative Toxicogenomics Database
Organism: Gallus gallus

The compound results in increased activity of protein:
- AHR (PMID 24950391)
- CYP1A1 (PMID 19223662)
- CYP1A5 (PMID 9224771)

The compound results in increased expression of mRNA:
- CYP1A1, CYP1A5 (PMID 23142756)

Interactions in context:
- the compound results in increased activity of [AHR protein binds to ARNT protein] (PMID 11294989)
- the compound promotes the reaction [CYP1A1 protein affects the metabolism of Uroporphyrinogens] (PMID 9224771)
- the compound promotes the reaction [CYP1A5 protein affects the metabolism of Uroporphyrinogens] (PMID 9224771)

Compound: 3,4,3',4'-tetrachlorobiphenyl (MeSH C028451)
